Category: co_A_receptor
Organism: Homo sapiens
Source: CellChatDB complex, role

Members (14):
BAMBI, BOC, CDON, ENG, GAS1, KL, KLB, LRP2, NGFR, NRP1, NRP2, ROR1, ROR2, RYK